MNXR131023: aldehyde oxidase

Reaction: (E)-cinnamaldehyde (MNXM1364446) + 2,6-dichloroindophenol (MNXM4271) + H2O (WATER) = cinnamate (MNXM1371728) + H(+) (MNXM1) + Reduced 2,6-Dichlorophenolindophenol (MNXM3706)
Mass and charge balanced.
EC numbers: 1.2.3.1 (aldehyde oxidase); 1.2.3.14 (abscisic-aldehyde oxidase)

The same reaction in each source database:
- SABIO-RK 12033: H2O + 2,6-Dichloroindophenol + Cinnamaldehyde = Reduced 2,6-dichlorophenolindophenol + Cinnamic acid
